Caption: Overview of Enterovirus’ subversion of autophagy pathway. In enterovirus infections, the life cycle of enterovirus begins with recognition and binding to receptors on plasma membrane, followed by receptor-mediated endocytosis which results in virus uncoating and release of viral genome RNA (vRNA) into cytoplasm induced by pH change in endosomal compartment. The vRNA was primarily used as mRNA template to translate and synthesis viral proteins which was required for subsequent genome replication. It is reported that poliovirus utilizes ULK1 complex and CVB3 requires Vps34 complex to initiate autophagy. EV-A71, CVB3 and EV-D68 were beneficial from virus-induced formation of autophagosomes to promote viral genome replication. During late autophagy, autophagosomes fuse with lysosomes to form autolysosomes to degrade cargos engulfed by autophagosomes. However, in CVB3 and EV-D68 infection, viral protease 3C cleaves SNAP29, leading to blockage of auto-lysosome formation and autophagic flux. Poliovirus and CVB3 were capable of recruiting either proLC3 or LC3-I to replication organelles (ROs) (single-membrane or double-membrane) to promote viral replication in an autophagy-independent manner. Besides, CVB3 and EV-D68 manipulate extracellular membrane vesicles (EMVs) to promote non-lytic release of infectious progeny virions. 3-MA is an early-stage autophagy inhibitor that blocked PI3K3C/Vps34, while bafilomycin A1 is a late-stage autophagy inhibitor that inhibit fusion of autophagosome with lysosome.
Paper: The interplay of autophagy and enterovirus. Lihong Huang, et al. Semin Cell Dev Biol. 2020 May;101:12-19. PMC7102577, F1
Pathway figure: Enterovirus’ subversion of autophagy pathway
